Drug: Oxedrine tartrate
KEGG drug D08308
Also called: Dacryoboraline (TN)

Properties
Formula: (C9H13NO2)2. C4H6O6
Exact mass: 484.2057
Mol weight: 484.50

Efficacy
Antihypotensive, Sympathomimetic

Interactions
Drug interaction

Class
Cardiovascular agent
DG01703  Cardiotonic
DG01702  Phenethylamine cardiotonic
DG01456  Adrenergic receptor agonist
DG01450  alpha-Adrenergic receptor agonist

Classification
Anatomical Therapeutic Chemical (ATC) classification > C CARDIOVASCULAR SYSTEM > C01 CARDIAC THERAPY > C01C CARDIAC STIMULANTS EXCL. CARDIAC GLYCOSIDES > C01CA Adrenergic and dopaminergic agents > C01CA08 Oxedrine
Anatomical Therapeutic Chemical (ATC) classification > S SENSORY ORGANS > S01 OPHTHALMOLOGICALS > S01G DECONGESTANTS AND ANTIALLERGICS > S01GA Sympathomimetics used as decongestants > S01GA06 Oxedrine
Drug groups > Cardiovascular agent > DG01703  Cardiotonic > DG01702  Phenethylamine cardiotonic > DG00217  Oxedrine
Drug groups > Cardiovascular agent > DG01456  Adrenergic receptor agonist > DG01450  alpha-Adrenergic receptor agonist > DG00217  Oxedrine

Comment
Phenethylamine derivative
ATC code: C01CA08 S01GA06
Chemical structure group: DG00217

Cross-references
CAS: 16589-24-5
PubChem: 96024995
LigandBox: D08308
J-GLOBAL: J321.121E
